Gluconeogenesis in Lysinibacillus sphaericus (strain C3-41)

Class: Carbohydrate biosynthesis

Member: Phosphoenolpyruvate carboxykinase (ATP), gene pckA (Bsph_4252), UniProt B1HXZ6, EC 4.1.1.49
  oxaloacetate + ATP = phosphoenolpyruvate + ADP + CO2 [RHEA:18617]
  Cofactors: Mn(2+)
  Location: Cytoplasm
  Evidence for the pathway: by sequence model
Member: Triosephosphate isomerase, gene tpiA (Bsph_0466), UniProt B1HVS2, EC 5.3.1.1
  D-glyceraldehyde 3-phosphate = dihydroxyacetone phosphate [RHEA:18585]
  Location: Cytoplasm
  Evidence for the pathway: by sequence model
